Relations between molecules in a Homo sapiens pathway from PANTHER (part 1 of 2).
These relations were computed from reaction records, so a cited paper may support only one of the underlying steps.

AKT1 changes the state of ARAF; BRAF [PMID 10869359, 11293329, 14688280, 17192257, 18220336, 18451171 and 16 more]; RAF1 [PMID 8321321, 8349614, 8637718, 9091312, 9933647, 10576742 and 62 more].
Each of AKT2, PEBP4, SFN, YWHAE, YWHAG, YWHAH, YWHAQ changes the state of ARAF, BRAF, RAF1.
AKT3 changes the state of ARAF, RAF1; BRAF [PMID 10869359, 11293329, 14688280, 17192257, 18220336, 18451171 and 16 more].
ARAF changes the state of MAP2K1 [PMID 7565670, 7565795, 7731720, 7731726, 7929275, 7935411 and 144 more]; MAP2K2 [PMID 7565670, 7565795, 7731720, 7929275, 7935411, 8051079 and 39 more].
AREG changes the state of EGFR [PMID 1688559, 2022652, 2543678, 8845374, 14560030, 21185374 and 4 more].
BRAF changes the state of MAP2K1 [PMID 1330321, 7565670, 7565795, 7706312, 7731720, 7731726 and 191 more]; MAP2K2 [PMID 7565670, 7565795, 7706312, 7731720, 7760801, 7760835 and 136 more].
Each of BTC, EREG changes the state of EGFR [PMID 1688559, 1706616, 2022652, 2543678, 7478576, 7556068 and 30 more]; ERBB2, ERBB3 [PMID 1688559, 1706616, 2022652, 2543678, 7478576, 7556068 and 24 more]; ERBB4 [PMID 1688559, 1706616, 2022652, 2543678, 7478576, 7556068 and 26 more].
CBL changes the state of EGFR [PMID 7877694, 9635431, 10559861, 11375397, 15318165, 15465819 and 10 more]; ERBB2, ERBB3, ERBB4.
CBLB changes the state of EGFR [PMID 10542134, 11375397, 15475003, 18316398, 18508924]; ERBB2, ERBB3, ERBB4.
Each of CBLC, SPRY1, SPRY2, SPRY3, SPRY4 changes the state of EGFR, ERBB2, ERBB3, ERBB4.
Each of DAB2IP, RASA2 changes the state of HRAS [PMID 1549362, 2116237, 2121370, 2833817, 7637787, 7935405 and 26 more]; MRAS, NRAS, PRKCA, PRKCB, PRKCD, PRKCE, PRKCG, PRKCH, PRKCI, PRKCQ, PRKCZ, PRKD1, PRKD2, PRKD3, RRAS2; RRAS [PMID 8530488, 9235929, 10777492, 11812785, 21067840].
EGF changes the state of EGFR [PMID 1688559, 1706616, 2022652, 2543678, 7478576, 7556068 and 40 more]; ERBB2 [PMID 1688559, 1706616, 2022652, 2543678, 7478576, 7556068 and 29 more]; ERBB3, ERBB4 [PMID 1688559, 1706616, 2022652, 2543678, 7478576, 7556068 and 24 more].
EGFR changes the state of AKT1 [PMID 1374684, 1381348, 2466336, 2833705, 7543144, 7624799 and 120 more]; AKT2 [PMID 1374684, 1381348, 2466336, 2833705, 7543144, 7624799 and 123 more]; AKT3 [PMID 1374684, 1381348, 2466336, 2833705, 7543144, 7624799 and 118 more]; HRAS [PMID 1371879, 1377053, 1569084, 1645724, 1721591, 1898771 and 118 more]; MRAS, PRKCA, PRKCB, PRKCD, PRKCE, PRKCG, PRKCH, PRKCI, PRKCQ, PRKCZ, PRKD1, PRKD2, PRKD3, RRAS, RRAS2; NRAS [PMID 1371879, 1377053, 1569084, 1645724, 1721591, 1898771 and 102 more].
ERBB2 changes the state of AKT1 [PMID 1374684, 1381348, 2466336, 2833705, 7543144, 7624799 and 118 more]; AKT2 [PMID 1374684, 1381348, 2466336, 2833705, 7543144, 7624799 and 120 more]; AKT3 [PMID 1374684, 1381348, 2466336, 2833705, 7543144, 7624799 and 115 more]; HRAS [PMID 1371879, 1377053, 1569084, 1604323, 1721591, 1898771 and 122 more]; MRAS, PRKCE, PRKCH, PRKCI, PRKCQ, PRKCZ, PRKD1, PRKD2, PRKD3, RRAS, RRAS2; NRAS [PMID 1371879, 1377053, 1569084, 1604323, 1721591, 1898771 and 110 more]; PRKCA [PMID 1313429, 1708307, 3919143, 7683662, 7750573, 8125934 and 42 more]; PRKCB [PMID 1313429, 1708307, 3919143, 7683662, 7750573, 8125934 and 37 more]; PRKCD [PMID 1313429, 1708307, 3919143, 7683662, 7750573, 8125934 and 35 more]; PRKCG [PMID 1313429, 1708307, 3919143, 7683662, 7750573, 8125934 and 34 more].
ERBB3 changes the state of AKT1 [PMID 1374684, 1381348, 2466336, 2833705, 7543144, 7624799 and 134 more]; AKT2 [PMID 1374684, 1381348, 2466336, 2833705, 7543144, 7624799 and 120 more]; AKT3 [PMID 1374684, 1381348, 2466336, 2833705, 7543144, 7624799 and 115 more]; HRAS, NRAS [PMID 1371879, 1377053, 1569084, 1604323, 1721591, 1898771 and 110 more]; MRAS, PRKCE, PRKCH, PRKCI, PRKCQ, PRKCZ, PRKD1, PRKD2, PRKD3, RRAS, RRAS2; PRKCA [PMID 1313429, 1708307, 3919143, 7683662, 7750573, 8125934 and 42 more]; PRKCB [PMID 1313429, 1708307, 3919143, 7683662, 7750573, 8125934 and 37 more]; PRKCD [PMID 1313429, 1708307, 3919143, 7683662, 7750573, 8125934 and 35 more]; PRKCG [PMID 1313429, 1708307, 3919143, 7683662, 7750573, 8125934 and 34 more].
ERBB4 changes the state of AKT1, AKT3 [PMID 1374684, 1381348, 2466336, 2833705, 7543144, 7624799 and 115 more]; AKT2 [PMID 1374684, 1381348, 2466336, 2833705, 7543144, 7624799 and 120 more]; HRAS, NRAS [PMID 1371879, 1377053, 1569084, 1721591, 1898771, 7637786 and 95 more]; MRAS, PRKCA, PRKCB, PRKCD, PRKCE, PRKCG, PRKCH, PRKCI, PRKCQ, PRKCZ, PRKD1, PRKD2, PRKD3, RRAS, RRAS2.
GAB1 changes the state of AKT1 [PMID 1374684, 1381348, 1652056, 2466336, 2833705, 7543144 and 193 more]; AKT2 [PMID 1374684, 1381348, 1652056, 2466336, 2833705, 7543144 and 149 more]; AKT3 [PMID 1374684, 1381348, 1652056, 2466336, 2833705, 7543144 and 144 more]; HRAS [PMID 1549362, 1652056, 2116237, 2121370, 2833817, 7637787 and 55 more]; MRAS, NRAS, PRKCA, PRKCB, PRKCD, PRKCE, PRKCG, PRKCH, PRKCI, PRKCQ, PRKCZ, PRKD1, PRKD2, PRKD3, RRAS, RRAS2.
GAB2 changes the state of AKT1 [PMID 1374684, 1381348, 1652056, 2466336, 2833705, 7543144 and 193 more]; AKT2 [PMID 1374684, 1381348, 1652056, 2466336, 2833705, 7543144 and 149 more]; AKT3 [PMID 1374684, 1381348, 1652056, 2466336, 2833705, 7543144 and 144 more]; HRAS [PMID 1460037, 1532814, 1549362, 1604323, 1652056, 2116237 and 74 more]; MRAS, PRKCG, PRKCH, PRKCI, PRKD1, PRKD2, PRKD3, RRAS, RRAS2; NRAS [PMID 1460037, 1532814, 1604323, 7898932, 8223433, 8479536 and 14 more]; PRKCA, PRKCB [PMID 1334462, 2196173, 16861033, 26029847]; PRKCD [PMID 1334462, 2196173, 7499357, 8749392, 9305920, 9889098 and 8 more]; PRKCE [PMID 1334462, 2196173, 11749377, 16678913, 26029847]; PRKCQ [PMID 1334462, 2196173, 11358993, 12473184, 16978534, 17548359 and 1 more]; PRKCZ [PMID 1334462, 2196173, 7737351, 9029085, 10082559, 10891480 and 3 more].
Each of GAB3, STAT1, STAT3 changes the state of AKT1, AKT3 [PMID 1374684, 1381348, 2466336, 2833705, 7543144, 7624799 and 115 more]; AKT2 [PMID 1374684, 1381348, 2466336, 2833705, 7543144, 7624799 and 120 more]; HRAS, MRAS, NRAS, PRKCG, PRKCH, PRKCI, PRKD1, PRKD2, PRKD3, RRAS, RRAS2; PRKCA, PRKCB, PRKCZ [PMID 1334462, 2196173, 16861033, 26029847]; PRKCD [PMID 1334462, 2196173, 7499357, 8749392, 9305920, 9889098 and 8 more]; PRKCE [PMID 1334462, 2196173, 11749377, 16678913, 26029847]; PRKCQ [PMID 1334462, 2196173, 11358993, 12473184, 16978534, 17548359 and 1 more].
Each of GRAP, PHLDB2, RASA4B, RASAL2, STAT2, STAT4, STAT5A, STAT5B, STAT6 changes the state of HRAS, MRAS, NRAS, PRKCA, PRKCB, PRKCD, PRKCE, PRKCG, PRKCH, PRKCI, PRKCQ, PRKCZ, PRKD1, PRKD2, PRKD3, RRAS, RRAS2.
HBEGF changes the state of EGFR [PMID 1688559, 1706616, 2022652, 2543678, 7478576, 7556068 and 33 more]; ERBB2, ERBB3 [PMID 1688559, 1706616, 2022652, 2543678, 7478576, 7556068 and 24 more]; ERBB4 [PMID 1688559, 1706616, 2022652, 2543678, 7478576, 7556068 and 26 more].
HRAS changes the state of ARAF [PMID 7758431, 11399424, 12461567, 15220003, 15221855, 15541651 and 5 more]; BRAF [PMID 1386920, 7758431, 8073291, 8601312, 9560161, 11278445 and 39 more]; RAC1 [PMID 1652056, 7627555, 7982920, 8052307, 9029085, 9307042 and 67 more]; RAC2; RAF1 [PMID 1386920, 1639773, 1708096, 1990291, 1996324, 7758431 and 49 more].
MAP2K1 changes the state of MAPK1 [PMID 1330321, 1381507, 3287375, 7559390, 7651428, 7898932 and 983 more]; MAPK3 [PMID 1330321, 1381507, 1835084, 3287375, 7535768, 7559390 and 1109 more].
MAP2K2 changes the state of MAPK1 [PMID 1330321, 1381507, 3287375, 7559390, 7651428, 7898932 and 154 more]; MAPK3 [PMID 1330321, 1381507, 1835084, 3287375, 7535768, 7559390 and 1099 more].
MAP2K3 changes the state of MAPK13 [PMID 9790884, 10066767, 10201954, 11460167, 12217523, 12620219 and 23 more]; MAPK14 [PMID 7535770, 7592586, 7693711, 7839144, 7914033, 7997261 and 397 more].
MAP2K4 changes the state of MAPK10 [PMID 8878481, 9162092, 9362518, 10318845, 10748139, 11062067 and 69 more]; MAPK8 [PMID 7600581, 7600582, 7652575, 7839144, 7992057, 8137421 and 302 more]; MAPK9 [PMID 7600581, 7600582, 7992057, 8878481, 9162092, 9305638 and 123 more].
MAP2K6 changes the state of MAPK14 [PMID 7535770, 7592586, 7693711, 7839144, 7914033, 7997261 and 403 more].
MAP2K7 changes the state of MAPK8 [PMID 7839144, 8137421, 8878481, 9162092, 9312068, 9362518 and 250 more].
MAP3K5 changes the state of MAP2K7 [PMID 8974401, 9215629, 9384583, 9564042, 9743501, 12887920 and 3 more].
MRAS changes the state of ARAF, BRAF, RAF1 [PMID 8637718, 11325826, 11494123, 11756411, 12932319, 14530258 and 20 more]; RAC1, RAC2.
NF1 changes the state of HRAS [PMID 1549362, 2116237, 2121370, 2833817, 7637787, 7935405 and 26 more]; MRAS, PRKCA, PRKCB, PRKCD, PRKCE, PRKCG, PRKCH, PRKCI, PRKCQ, PRKCZ, PRKD1, PRKD2, PRKD3, RRAS2; NRAS [PMID 1904555, 2821624]; RRAS [PMID 8530488, 9235929, 10777492, 11812785, 21067840].
NRAS changes the state of ARAF [PMID 7758431, 11399424, 12461567, 15220003, 15221855, 15541651 and 5 more]; BRAF [PMID 1386920, 7758431, 8073291, 8601312, 9560161, 11278445 and 39 more]; RAC1 [PMID 1652056, 7627555, 7982920, 8052307, 9029085, 9307042 and 67 more]; RAC2; RAF1 [PMID 1386920, 1639773, 1708096, 1990291, 1996324, 7758431 and 45 more].
NRG1 changes the state of EGFR [PMID 1688559, 1706616, 2022652, 2543678, 7478576, 7556068 and 24 more]; ERBB2 [PMID 1688559, 1706616, 2022652, 2543678, 7478576, 7556068 and 25 more]; ERBB3 [PMID 1688559, 1706616, 2022652, 2543678, 7478576, 7556068 and 25 more]; ERBB4 [PMID 1688559, 1706616, 2022652, 2543678, 7478576, 7556068 and 26 more].
Each of NRG2, NRG3 changes the state of EGFR, ERBB2, ERBB3 [PMID 1688559, 1706616, 2022652, 2543678, 7478576, 7556068 and 24 more]; ERBB4 [PMID 1688559, 1706616, 2022652, 2543678, 7478576, 7556068 and 26 more].
PEBP1 changes the state of ARAF [PMID 7565670, 9858547, 10209122, 10409742, 10725339, 10891492 and 14 more]; BRAF [PMID 7565670, 9858547, 10209122, 10409742, 10725339, 10891492 and 35 more]; RAF1 [PMID 7565670, 9858547, 10209122, 10409742, 10725339, 10891492 and 24 more].
PIK3C2A changes the state of AKT1, AKT2, AKT3, HRAS, MRAS, NRAS, PRKCA, PRKCB, PRKCD, PRKCE, PRKCG, PRKCH, PRKCQ, PRKCZ, PRKD1, PRKD2, PRKD3, RRAS, RRAS2; PRKCI [PMID 16125198, 18452278, 18489133, 19276368, 21406692, 21419810 and 15 more].
PIK3C2B changes the state of AKT1, AKT2, AKT3, HRAS, MRAS, NRAS, PRKCA, PRKCB, PRKCD, PRKCE, PRKCG, PRKCH, PRKCI, PRKCQ, PRKCZ, PRKD1, PRKD2, PRKD3, RRAS, RRAS2.
Each of PIK3C3, PIK3R5 changes the state of AKT1, AKT3 [PMID 1374684, 1381348, 2466336, 2833705, 7543144, 7624799 and 115 more]; AKT2 [PMID 1374684, 1381348, 2466336, 2833705, 7543144, 7624799 and 120 more]; HRAS, MRAS, NRAS, PRKCA, PRKCB, PRKCD, PRKCE, PRKCG, PRKCH, PRKCI, PRKCQ, PRKCZ, PRKD1, PRKD2, PRKD3, RRAS, RRAS2.
PIK3CA changes the state of AKT1 [PMID 1374684, 1381348, 1652056, 2466336, 2833705, 7543144 and 701 more]; AKT2 [PMID 1374684, 1381348, 1652056, 2466336, 2833705, 7543144 and 152 more]; AKT3 [PMID 1374684, 1381348, 1652056, 2466336, 2833705, 7543144 and 145 more]; HRAS [PMID 1549362, 1652056, 2116237, 2121370, 2833817, 7637787 and 57 more]; MRAS, NRAS, PRKCG, PRKCH, PRKCI, PRKD1, PRKD2, PRKD3, RRAS, RRAS2; PRKCA, PRKCB [PMID 1334462, 2196173, 16861033, 26029847]; PRKCD [PMID 1334462, 2196173, 7499357, 8749392, 9305920, 9889098 and 9 more]; PRKCE [PMID 1334462, 2196173, 11749377, 16678913, 26029847]; PRKCQ [PMID 1334462, 2196173, 11358993, 11956228, 12473184, 14764585 and 3 more]; PRKCZ [PMID 1334462, 2196173, 7737351, 9029085, 10082559, 10891480 and 5 more].
PIK3CB changes the state of AKT1 [PMID 1374684, 1381348, 1652056, 2466336, 2833705, 7543144 and 185 more]; AKT2 [PMID 1374684, 1381348, 1652056, 2466336, 2833705, 7543144 and 149 more]; AKT3 [PMID 1374684, 1381348, 1652056, 2466336, 2833705, 7543144 and 144 more]; HRAS [PMID 1549362, 1652056, 2116237, 2121370, 2833817, 7637787 and 55 more]; MRAS, NRAS, PRKCG, PRKCH, PRKCI, PRKD1, PRKD2, PRKD3, RRAS, RRAS2; PRKCA, PRKCB [PMID 1334462, 2196173, 16861033, 26029847]; PRKCD [PMID 1334462, 2196173, 7499357, 8749392, 9305920, 9889098 and 8 more]; PRKCE [PMID 1334462, 2196173, 11749377, 16678913, 26029847]; PRKCQ [PMID 1334462, 2196173, 11358993, 12473184, 16978534, 17548359 and 1 more]; PRKCZ [PMID 1334462, 2196173, 7737351, 9029085, 10082559, 10891480 and 5 more].
PIK3CD changes the state of AKT1, AKT3 [PMID 1372019, 1374684, 1381348, 2466336, 2833705, 7543144 and 120 more]; AKT2 [PMID 1372019, 1374684, 1381348, 2466336, 2833705, 7543144 and 125 more]; HRAS, MRAS, NRAS, PRKCG, PRKCH, PRKCI, PRKD1, PRKD2, PRKD3, RRAS, RRAS2; PRKCA, PRKCB, PRKCZ [PMID 1334462, 2196173, 16861033, 26029847]; PRKCD [PMID 1334462, 2196173, 7499357, 8749392, 9305920, 9889098 and 8 more]; PRKCE [PMID 1334462, 2196173, 11749377, 16678913, 26029847]; PRKCQ [PMID 1334462, 2196173, 11358993, 12473184, 16978534, 17548359 and 1 more].
PIK3CG changes the state of AKT1 [PMID 1374684, 1381348, 1652056, 2466336, 2833705, 7543144 and 185 more]; AKT2 [PMID 1374684, 1381348, 1652056, 2466336, 2833705, 7543144 and 149 more]; AKT3 [PMID 1374684, 1381348, 1652056, 2466336, 2833705, 7543144 and 144 more]; HRAS [PMID 1549362, 1652056, 2116237, 2121370, 2833817, 7637787 and 55 more]; MRAS, NRAS, PRKCA, PRKCB, PRKCD, PRKCE, PRKCG, PRKCH, PRKCI, PRKCQ, PRKD1, PRKD2, PRKD3, RRAS, RRAS2; PRKCZ [PMID 15630457, 18596232].
PLCG1 changes the state of HRAS [PMID 1319997, 1379346, 1708307, 2558572, 3144974, 7637786 and 53 more]; MRAS, PRKCI, PRKD1, PRKD2, PRKD3, RRAS2; NRAS [PMID 1319997, 1379346, 1708307, 2558572, 3144974, 8125934 and 33 more]; PRKCA [PMID 1319997, 1333955, 1644792, 1708307, 2550068, 2558572 and 62 more]; PRKCB [PMID 1319997, 1333955, 1644792, 1708307, 2550068, 2558572 and 54 more]; PRKCD [PMID 1319997, 1333955, 1644792, 1708307, 2550068, 2558572 and 63 more]; PRKCE [PMID 1319997, 1333955, 1644792, 1708307, 2550068, 2558572 and 54 more]; PRKCG [PMID 1319997, 1333955, 1644792, 1708307, 2550068, 2558572 and 45 more]; PRKCH [PMID 1319997, 1333955, 1644792, 1708307, 2550068, 2558572 and 42 more]; PRKCQ [PMID 1319997, 1333955, 1644792, 1708307, 2550068, 2558572 and 56 more]; PRKCZ [PMID 7612269, 8034732, 11048639, 11118617, 11395409, 16861033]; RRAS [PMID 1319997, 1708307, 2558572, 3144974, 8125934, 8316840 and 31 more].
PLCG2 changes the state of AKT1, AKT3 [PMID 1374684, 1381348, 2466336, 2833705, 7543144, 7624799 and 115 more]; AKT2 [PMID 1374684, 1381348, 2466336, 2833705, 7543144, 7624799 and 120 more]; HRAS [PMID 1319997, 1379346, 1708307, 2558572, 3144974, 7637786 and 51 more]; MRAS, PRKCI, PRKD1, PRKD2, PRKD3, RRAS2; NRAS [PMID 1319997, 1379346, 1708307, 2558572, 3144974, 8125934 and 31 more]; PRKCA [PMID 1319997, 1333955, 1334462, 1374290, 1376928, 1599430 and 71 more]; PRKCB [PMID 1319997, 1333955, 1334462, 1374290, 1376928, 1599430 and 63 more]; PRKCD [PMID 1319997, 1333955, 1334462, 1374290, 1376928, 1599430 and 72 more]; PRKCE [PMID 1319997, 1333955, 1334462, 1374290, 1376928, 1599430 and 63 more]; PRKCG [PMID 1319997, 1333955, 1374290, 1376928, 1599430, 1644792 and 51 more]; PRKCH [PMID 1319997, 1333955, 1374290, 1376928, 1599430, 1644792 and 48 more]; PRKCQ [PMID 1319997, 1333955, 1334462, 1374290, 1376928, 1599430 and 65 more]; PRKCZ [PMID 1334462, 2196173, 7612269, 8034732, 11048639, 11118617 and 3 more]; RRAS [PMID 1319997, 1708307, 2558572, 3144974, 8125934, 8316840 and 29 more].
PPP2CA changes the state of ARAF, BRAF [PMID 8637718, 11325826, 11494123, 11756411, 12932319, 14530258 and 20 more]; RAF1 [PMID 7760835, 8601312, 8637718, 10205168, 11325826, 11494123 and 26 more].
PPP2CB changes the state of ARAF, BRAF, RAF1 [PMID 8637718, 11325826, 11494123, 11756411, 12932319, 14530258 and 20 more].
Each of PPP2R5A, PPP2R5B, PPP2R5C, PPP2R5D, PPP2R5E changes the state of ARAF, BRAF, RAF1 [PMID 8637718, 11325826, 11494123, 11756411, 12932319, 14530258 and 21 more].
Each of RAC1, RAC2 changes the state of MAP3K2, MAP3K3, MAP3K4.
RAF1 changes the state of MAP2K1 [PMID 1330321, 7565670, 7565795, 7706312, 7731720, 7731726 and 200 more]; MAP2K2 [PMID 7565670, 7565795, 7706312, 7731720, 7760801, 7760835 and 78 more].
RASA1 changes the state of HRAS [PMID 1460037, 1532814, 1549362, 1604323, 1645724, 2116237 and 62 more]; MRAS, PRKCA, PRKCB, PRKCD, PRKCE, PRKCG, PRKCH, PRKCI, PRKCQ, PRKCZ, PRKD1, PRKD2, PRKD3, RRAS2; NRAS [PMID 1460037, 1532814, 1604323, 1645724, 1904555, 2122974 and 16 more]; RRAS [PMID 8530488, 9235929, 10777492, 11812785, 21067840].

Genes (114): AKT1, AKT2, AKT3, ARAF, AREG, BRAF, BTC, CBL, CBLB, CBLC, DAB2IP, EGF, EGFR, ERBB2, ERBB3, ERBB4, EREG, GAB1, GAB2, GAB3, GRAP, HBEGF, HRAS, MAP2K1, MAP2K2, MAP2K3, MAP2K4, MAP2K6, MAP2K7, MAP3K2, MAP3K3, MAP3K4, MAP3K5, MAPK1, MAPK10, MAPK11, MAPK12, MAPK13, MAPK14, MAPK3, MAPK8, MAPK9, MRAS, NF1, NRAS, NRG1, NRG2, NRG3, PEBP1, PEBP4, PHLDB2, PIK3C2A, PIK3C2B, PIK3C3, PIK3CA, PIK3CB, PIK3CD, PIK3CG, PIK3R5, PLCG1, PLCG2, PPP2CA, PPP2CB, PPP2R5A, PPP2R5B, PPP2R5C, PPP2R5D, PPP2R5E, PRKCA, PRKCB, PRKCD, PRKCE, PRKCG, PRKCH, PRKCI, PRKCQ, PRKCZ, PRKD1, PRKD2, PRKD3, RAC1, RAC2, RAF1, RASA1, RASA2, RASA4, RASA4B, RASAL2, RRAS, RRAS2, SFN, SHC1, SHC2, SHC3, SOS1, SOS2, SPRY1, SPRY2, SPRY3, SPRY4, STAT1, STAT2, STAT3, STAT4, STAT5A, STAT5B, STAT6, TGFA, YWHAB, YWHAE, YWHAG, YWHAH, YWHAQ, YWHAZ

Pathway: EGF receptor signaling pathway